EC 2.4.1.308: GDP-Fuc:beta-D-Gal-1,3-alpha-D-GalNAc-1,3-alpha-GalNAc-diphosphoundecaprenol alpha-1,2-fucosyltransferase (BRENDA)
Reaction: GDP-beta-L-fucose + beta-D-Gal-(1->3)-alpha-D-GalNAc-(1->3)-alpha-D-GalNAc-diphospho-ditrans,octacis-undecaprenol = GDP + alpha-L-Fuc-(1->2)-beta-D-Gal-(1->3)-alpha-D-GalNAc-(1->3)-alpha-D-GalNAc-diphospho-ditrans,octacis-undecaprenol
Class: Transferases > Glycosyltransferases > Hexosyltransferases
Synonyms: WbnK
BRENDA pathways: O-antigen biosynthesis
MetaCyc pathways: Escherichia coli serotype O:127 O antigen biosynthesis; Escherichia coli serotype O:86 O antigen biosynthesis; Salmonella enterica serotype O:13 O antigen biosynthesis

Protein in Escherichia coli: wbnK (Q58YV9) [Yi 2005, Woodward 2010]
Natural substrates and products in Escherichia coli: GDP-beta-L-fucose + beta-D-Gal-(1->3)-alpha-D-GalNAc-(1->3)-alpha-D-GalNAc-diphospho-ditrans,octacis-undecaprenol -> GDP + alpha-L-Fuc-(1->2)-beta-D-Gal-(1->3)-alpha-D-GalNAc-(1->3)-alpha-D-GalNAc-diphospho-ditrans,octacis-undecaprenol (biosynthesis of the O-polysaccharide is initiated with sequential assembly of repeating units on the cytoplasmic face of the inner membrane by glycosyltransferases WbnH, WbnJ, WbnK and WbnI. The enzyme is involved in the the biosynthesis of the O-polysaccharide repeating unit of Escherichia coli serotype O86) [Woodward 2010]
Substrates and products in Escherichia coli: GDP-beta-L-fucose + beta-D-Gal-(1->3)-alpha-D-GalNAc-OMe -> GDP + alpha-L-Fuc-(1->2)-beta-D-Gal-(1->3)-alpha-D-GalNAc-OMe [Yi 2005]; GDP-beta-L-fucose + beta-D-Gal-OMe -> ? (15% of the activity compared to beta-Gal-(1->3)-alpha-GalNAc-OMe) [Yi 2005]; WbnK requires a terminal beta-1,3-linked Gal sugar sequence as acceptor [Yi 2005]
Function in Escherichia coli: physiological function (the enzyme is involved in the the biosynthesis of the O-polysaccharide repeating unit of Escherichia coli serotype O86) [Woodward 2010]
Localisation in Escherichia coli: inner membrane [Woodward 2010]
pH optimum in Escherichia coli: 7 (assay at) [Woodward 2010]
Temperature optimum in Escherichia coli: 22 °C (assay at) [Woodward 2010]
Cloning in Escherichia coli: expressed in Escherichia coli as a GST-tagged fusion protein [Yi 2005]
Application in Escherichia coli: synthesis (stepwise enzymatic synthesis of human blood group B antigen tetrasaccharide. Biosynthetic pathway of B antigen is the same in Escherichia coli O86 as in humans, thus providing us an attractive way of synthesizing blood group B antigen with microbial glycosyltransferases) [Yi 2005]
Names used in Escherichia coli: WbnK [Yi 2005, Woodward 2010]

Protein in Escherichia coli O86: wbnK (Q58YV9) [Yi 2005]
Substrates and products in Escherichia coli O86: GDP-beta-L-fucose + beta-D-Gal-(1->3)-alpha-D-GalNAc-OMe -> GDP + alpha-L-Fuc-(1->2)-beta-D-Gal-(1->3)-alpha-D-GalNAc-OMe [Yi 2005]; GDP-beta-L-fucose + beta-D-Gal-OMe -> ? (15% of the activity compared to beta-Gal-(1->3)-alpha-GalNAc-OMe) [Yi 2005]; WbnK requires a terminal beta-1,3-linked Gal sugar sequence as acceptor [Yi 2005]

Protein in Escherichia coli O86:B7: wbnK (Q58YV9) [Woodward 2010]
Natural substrates and products in Escherichia coli O86:B7: GDP-beta-L-fucose + beta-D-Gal-(1->3)-alpha-D-GalNAc-(1->3)-alpha-D-GalNAc-diphospho-ditrans,octacis-undecaprenol -> GDP + alpha-L-Fuc-(1->2)-beta-D-Gal-(1->3)-alpha-D-GalNAc-(1->3)-alpha-D-GalNAc-diphospho-ditrans,octacis-undecaprenol (biosynthesis of the O-polysaccharide is initiated with sequential assembly of repeating units on the cytoplasmic face of the inner membrane by glycosyltransferases WbnH, WbnJ, WbnK and WbnI. The enzyme is involved in the the biosynthesis of the O-polysaccharide repeating unit of Escherichia coli serotype O86) [Woodward 2010]

References:
[Yi 2005] Yi, W.; Shao, J.; Zhu, L.; Li, M.; Singh, M.; Lu, Y.; Lin, S.; Li, H.; Ryu, K.; Shen, J.; Guo, H.; Yao, Q.; Bush, C.A.; Wang, P.G. Escherichia coli O86 O-antigen biosynthetic gene cluster and stepwise enzymatic synthesis of human blood group B antigen tetrasaccharide (2005), J. Am. Chem. Soc., 127, 2040-2041.
[Woodward 2010] Woodward, R.; Yi, W.; Li, L.; Zhao, G.; Eguchi, H.; Sridhar, P.R.; Guo, H.; Song, J.K.; Motari, E.; Cai, L.; Kelleher, P.; Liu, X.; Han, W.; Zhang, W.; Ding, Y.; Li, M.; Wang, P.G. In vitro bacterial polysaccharide biosynthesis: defining the functions of Wzy and Wzz (2010), Nat. Chem. Biol., 6, 418-423.